Pathway figure: Model of biosynthesis and signal transduction of jasmonic acid (JA) and ethylene (ET)
Paper: Different Pathogen Defense Strategies in Arabidopsis: More than Pathogen Recognition. Wei Zhang, et al. Cells. 2018 Dec;7(12):252. PMC6315839, F2
Candidate Homo sapiens genes, from OCR of the figure and alias matching: EBF2, EBF1, MED25

Caption: Model of biosynthesis and signal transduction of jasmonic acid (JA) and ethylene (ET). JA and ET can synergistically activate ethylene insensitive 3 (EIN3) and ethylene insensitive 1 (EIL1), which are positive regulators of ERF1 and octadecanoid-responsive Arabidopsis AP2 59 (ORA59), leading to the induction of plant defensin 1.2 (PDF1.2). The active form jasmonoyl-l-isoleucine (JA-Ile) can be recognized by coronatine insensitive 1 (COI1) and the co-receptor Inositolpentakis phosphate 5 (InsP5), causing the degradation of jasmonate ZIMs (JAZs). There are two antagonistic branches in the JA response: the MYC branch and the ERF branch. JAZ proteins can suppress the activity of MYC2, the positive regulator of Vegetative storage protein 2 (VSP2), by enrolling the negative regulator Topless (TPL) via the novel interactor of JAZ (NINJA). MYC2 can directly interact with mediator 25 (MED25, which is a subunit of the mediator. MYC2 can activate the expression of NAC domain containing proteins (ANACs) to upregulate VSP2. MYC3 and MYC4 can activate JA response additively with MYC2 by binding to the G-box. JAZs could also suppress the activity of jasmonate associated MYC2 like proteins (JAMs), which are a group of transcriptional repressors that could bind to the MYC2 target sequence G-box to negatively regulate the JA response. The MYC2 protein is regulated at protein levels. MYC2 can be ubiquitinated during the JA response for degradation. Thus, JA-mediated defense is suppressed. Conversely, MYC2 can be inversely deubiquitinated to stay stable, triggering a positive regulation on JA response. In the ERF branch, JAZs can inhibit the activity of EIN3 and EIN3-like 1 (EIL1) by direct association with them and enrollment of the histone deacetylase 6 (HDA6). In the ET pathway, there are five ethylene receptors localized in the ER membrane. A copper ion interacts with the ethylene-binding domain. The interaction is required for high-affinity ethylene-binding activity. By binding to ET, constitutive triple response 1 (CTR1) is deactivated by ET receptors. CTR1 can inhibit EIN2, which activates EIN3 and EIL1 by preventing their degradation of them via EIN3-binding F box protein 1 and 2 (EBF1 and EBF2). Activation (closed arrowhead), suppression (⊥), and important genes are indicated.
